Molecular Targeted Drugs and Biomarkers in NSCLC, the Evolving Role of Individualized Therapy.
Molecular Targeted Drugs and Biomarkers in NSCLC, the Evolving Role of Individualized Therapy. Kalliopi Domvri, et al. J Cancer. 2013;4(9):736-754. PMC3842443, F2

TKI; tyrosine kinase inhibitors, S6K1; 40S ribosomal protein S6 kinase, IRS1/2; insulin receptor substrate, 4E-BP1; 4E binding protein-1, Akt; protein kinase B, mTOR; mammalian target of rapamycin, STRAD; Ste20-like adaptor protein, TSC; tuberous sclerosis complex, AMPK; adenosine mono-phosphate-activated protein kinase, LKB1; liver kinase B1, HGF; hepatocyte growth factor, MET; mesenchymal-epithelial transition factor, Rho; RAS homolog gene family, Rac1; RAS-related C3 botulinum toxin substrate 1, CDC42; cell division cycle 42, Rheb; Ras homolog enriched in brain, MO25; monoclonal antibody, ERBB3; v-erb-b2 erythroblastic leukemia viral oncogene homolog 3. Growth factors when activated trigger the mTOR-signaling pathway finally resulting in increased cell growth, gene transcription and cell proliferation.

Possible Homo sapiens genes, matched automatically to the figure's text: CDC42, RHO, RAC1, HGF, ERBB3, TSC2, TSC1, RHEB, IRS1
